Pathway figure: Extra-Nuclear Signaling Pathway Involved in Progesterone-Induced Up-Regulations of p21cip1 and p27kip1 in Male Rat Aortic Smooth Muscle Cells
Paper: Extra-Nuclear Signaling Pathway Involved in Progesterone-Induced Up-Regulations of p21cip1 and p27kip1 in Male Rat Aortic Smooth Muscle Cells. Hui-Chen Wang, et al. PLoS One. 2015;10(5):e0125903. PMC4416894, Fig 6

Caption: P4 activated cSrc, subsequently causing membrane translocation of Kras, which in turn activated Raf-1/AKT/ERK1/2/p38/IκBα and increased nuclear translocation of NFκB (p65), and eventually increasing the levels of p21cip1 and p27kip1 protein through up-regulating p53 expression in RASMCs. PR, progesterone receptor.
